Insecticides
Homo sapiens, Comparative Toxicogenomics Database, MeSH D007306

Insecticides results in decreased activity of protein:
- ABCB1, ABCG2 (PMID 23169446)
- ACHE (PMID 23625910)
- BCHE (PMID 19750105)

Insecticides results in increased mutagenesis of gene:
- FMO1, PON1 (PMID 20056567)

Insecticides binds to:
- BCHE (PMID 20809544)

Insecticides results in increased expression of mRNA:
- TRIM21 (PMID 9833039)

Insecticides results in increased expression of protein:
- TRIM21 (PMID 9833039)

Interactions in context:
- ABCB1 gene polymorphism affects the metabolism of Insecticides (PMID 20558393)
- [Insecticides results in increased abundance of Heptachlor] which affects the methylation of ATP8B1 gene (PMID 34516295)
- Insecticides inhibits the reaction [BCHE protein results in increased metabolism of Succinylcholine] (PMID 12190811)
- PON1 protein polymorphism affects the reaction [Insecticides results in decreased activity of BCHE protein] (PMID 19750105)
- [Insecticides results in increased abundance of Malathion] which affects the methylation of CYP8B1 gene (PMID 34516295)
- [Insecticides results in increased abundance of Heptachlor] which affects the methylation of EXOC5 gene (PMID 34516295)
- FMO1 gene SNP affects the susceptibility to Insecticides (PMID 20056567)
- GSTA1 protein affects the metabolism of and results in decreased alkylation of Insecticides (PMID 15103050)
- GSTM1 gene polymorphism affects the susceptibility to Insecticides (PMID 12930676)
- GSTT1 gene polymorphism affects the susceptibility to Insecticides (PMID 12930676)
- GSTT1 protein affects the metabolism of and results in decreased alkylation of Insecticides (PMID 15103050)
- [[[Environmental Pollutants results in increased abundance of Insecticides] which results in increased abundance of Diazinon] which results in increased abundance of 2-isopropyl-6-methyl-4-pyrimidinol] which results in decreased methylation of KISS1 gene (PMID 36657687)
- [Insecticides results in increased abundance of Heptachlor] which affects the methylation of LINC00881 gene (PMID 34516295)
- PON1 gene polymorphism affects the susceptibility to Insecticides (PMID 12930676)
- PON1 gene SNP affects the susceptibility to Insecticides (PMID 20056567)
- PON1 protein affects the metabolism of Insecticides (PMID 16002382, 16027737)
- PON1 protein polymorphism affects the susceptibility to Insecticides (PMID 19750105, 23625910)
- PON1 protein results in increased hydrolysis of Insecticides (PMID 16331452)
- [Insecticides results in increased abundance of 3-(2,2-dichlorovinyl)-2,2-dimethylcyclopropane carboxylic acid] which results in increased expression of TSHB protein (PMID 31284115)
- [Insecticides results in increased abundance of 3-phenoxybenzoic acid] which results in increased expression of TSHB protein (PMID 31284115)

Effects on cell and tissue processes:
- Insecticides results in decreased cholinesterase activity, in Blood (PMID 19750105)
- PON1 protein polymorphism affects the reaction [Insecticides results in decreased cholinesterase activity], in Blood (PMID 19750105)
- Insecticides affects cytokine production, in Plasma (PMID 22768323)
- Insecticides affects cytokinetic process, in Mouth, Epithelial Cells (PMID 26500434)
- Insecticides affects DNA methylation on cytosine within a CG sequence, in Blood Cells (PMID 34516295)
- Insecticides affects micronucleus organization, in Mouth, Epithelial Cells (PMID 26500434)
- [[Insecticides results in increased abundance of DDT] which results in increased negative regulation of thyroid hormone generation] which results in decreased abundance of Thyroxine, in Blood (PMID 31284115)
- [[Insecticides results in increased abundance of o,p'-DDT] which results in increased negative regulation of thyroid hormone generation] which results in decreased abundance of Thyroxine, in Blood (PMID 31284115)
- Insecticides results in increased nuclear fragmentation involved in apoptotic nuclear change, in Mouth, Epithelial Cells (PMID 26500434)
- [[Insecticides results in increased abundance of 3-(2,2-dichlorovinyl)-2,2-dimethylcyclopropane carboxylic acid] which results in increased positive regulation of thyroid-stimulating hormone secretion] which results in increased expression of TSHB protein, in Blood (PMID 31284115)
- [[Insecticides results in increased abundance of 3-phenoxybenzoic acid] which results in increased positive regulation of thyroid-stimulating hormone secretion] which results in increased expression of TSHB protein, in Blood (PMID 31284115)
